One subsystem of iCstr1115FB23 (BioModels MODEL2304270002), a genome-scale metabolic model of Corynebacterium striatum: 18 reactions and 19 genes.

1. Acetylornithine deacetylase, EC 3.5.1.14, 3.5.1.16
   N2-Acetyl-L-ornithine + H2O → Acetate + Ornithine  (default)
   Genes: I6I72_RS10770 [I6I72_10770] or I6I72_RS03145 [I6I72_03145] or I6I72_RS04085 [I6I72_04085]

2. Ornithine carbamoyltransferase, EC 2.1.3.3
   Carbamoyl phosphate + Ornithine ⇌ L-Citrulline + H+ + Phosphate  (default)
   Genes: argF [I6I72_13420]

3. Argininosuccinate synthase, EC 6.3.4.5
   L-Aspartate + ATP + L-Citrulline → AMP + N(omega)-(L-Arginino)succinate + H+ + Diphosphate  (default)
   Genes: I6I72_RS13465 [I6I72_13465]

4. Argininosuccinate lyase, EC 4.3.2.1
   N(omega)-(L-Arginino)succinate ⇌ L-Arginine + Fumarate  (default)
   Genes: argH [I6I72_13470]

5. Arginine deiminase, EC 3.5.3.6
   L-Arginine + H2O → L-Citrulline + Ammonium  (default)
   Genes: I6I72_RS03635 [I6I72_03635]

6. Arginase, EC 3.5.3.1
   L-Arginine + H2O → L_Ornithine + Urea  (default)

7. Urea carboxylase, EC 6.3.4.6
   ATP + Bicarbonate + Urea ⇌ ADP + Allophanate + H+ + Phosphate  (default)

8. Allophanate hydrolase, EC 3.5.1.54
   Allophanate + H2O + 3 H+ → 2 CO2 + 2 Ammonium  (default)
   Genes: I6I72_RS03785 [I6I72_03785]

9. Ornithine transacetylase, EC 2.3.1.35
   N2-Acetyl-L-ornithine + L-Glutamate ⇌ N-Acetyl-L-glutamate + Ornithine  (default)
   Genes: argJ [I6I72_13440]

10. Acetylglutamate kinase, EC 2.7.2.8
   N-Acetyl-L-glutamate + ATP → N-Acetyl-L-glutamyl 5-phosphate + ADP  (default)
   Genes: argB [I6I72_13445]

11. N-acetyl-g-glutamyl-phosphate reductase, EC 1.2.1.38
   N-Acetyl-L-glutamate 5-semialdehyde + Nicotinamide adenine dinucleotide phosphate + Phosphate ⇌ N-Acetyl-L-glutamyl 5-phosphate + H+ + Nicotinamide adenine dinucleotide phosphate - reduced  (default)
   Genes: argC [I6I72_13435]

12. Carbamate kinase, EC 2.7.2.2
   ATP + CO2 + Ammonium ⇌ ADP + Carbamoyl phosphate + 2 H+  (default)
   Genes: arcC [I6I72_13425]

13. Acetylornithine transaminase, EC 2.6.1.11
   N2-Acetyl-L-ornithine + 2-Oxoglutarate ⇌ N-Acetyl-L-glutamate 5-semialdehyde + L-Glutamate  (default)
   Genes: I6I72_RS13450 [I6I72_13450]

14. L-alanine transaminase, EC 2.6.1.2
   2-Oxoglutarate + L-Alanine ⇌ L-Glutamate + Pyruvate  (default)
   Genes: I6I72_RS08750 [I6I72_08750] or dapC [I6I72_01900]

15. Aspartate transaminase, EC 2.6.1.1
   2-Oxoglutarate + L-Aspartate ⇌ L-Glutamate + Oxaloacetate  (default)
   Genes: I6I72_RS08750 [I6I72_08750]

16. Glutamine synthetase, EC 6.3.1.2
   ATP + L-Glutamate + Ammonium → ADP + L-Glutamine + H+ + Phosphate  (default)
   Genes: I6I72_RS11270 [I6I72_11270] or glnA [I6I72_11430]

17. Glutaminase, EC 1.4.1.13, 1.4.7.1, 3.5.1.2, 3.5.1.38, 4.3.3.6, 6.3.4.2, 6.3.5.2, 6.3.5.4, 6.3.5.5
   L-Glutamine + H2O → L-Glutamate + Ammonium  (default)
   Genes: I6I72_RS10050 [I6I72_10050]

18. Glutamate dehydrogenase (NADP), EC 1.4.1.13, 1.4.1.3, 1.4.1.4
   L-Glutamate + H2O + Nicotinamide adenine dinucleotide phosphate ⇌ 2-Oxoglutarate + H+ + Nicotinamide adenine dinucleotide phosphate - reduced + Ammonium  (default)
   Genes: gdhA [I6I72_11955]

Genes: argB, I6I72_RS10770, I6I72_RS03145, I6I72_RS04085, I6I72_RS13450, argC, I6I72_RS08750, dapC, I6I72_RS03785, I6I72_RS03635, argH, I6I72_RS13465, arcC, I6I72_RS11270, glnA, gdhA, I6I72_RS10050, argF, argJ

Subsystem: Arginine biosynthesis